nrp1a
Organism: Danio rerio
Protein name: Neuropilin-1a

Ligands in cell-cell communication lists:
1. alcama (CD166 antigen homolog A): listed by ConnectomeDB2025; inferred from the human pair; PMID 31300520
2. c3a.1: listed by ConnectomeDB2025; inferred from the human pair; PMID 31572401
3. c4b: listed by ConnectomeDB2025; inferred from the human pair; PMID 31572401
4. cntn2: listed by ConnectomeDB2025; inferred from the human pair; PMID 22836270
5. egf: listed by ConnectomeDB2025; inferred from the human pair; PMID 24556756
6. fgf1a: listed by ConnectomeDB2025; inferred from the human pair; PMID 15695515
7. fgf2: listed by ConnectomeDB2025; inferred from the human pair; PMID 15695515
8. fgf4: listed by ConnectomeDB2025; inferred from the human pair; PMID 15695515
9. fgf7: listed by ConnectomeDB2025; inferred from the human pair; PMID 15695515
10. fgfbp1b: listed by ConnectomeDB2025; inferred from the human pair; PMID 15695515
11. fgfr1a (Fibroblast growth factor receptor 1-A): listed by ConnectomeDB2025; inferred from the human pair; PMID 15695515
12. hgfb: listed by ConnectomeDB2025; inferred from the human pair; PMID 15695515, 18065694
13. l1camb: listed by ConnectomeDB2025; inferred from the human pair; PMID 12456642
14. nrp1a (Neuropilin-1a): listed by ConnectomeDB2025; inferred from the human pair; PMID 15695515
15. pgfa: listed by ConnectomeDB2025; inferred from the human pair; PMID 11986311
16. prnpa: listed by ConnectomeDB2025; inferred from the human pair; PMID 15695515
17. ptn: listed by ConnectomeDB2025; inferred from the human pair; PMID 26408254
18. sema3ab (Semaphorin-3ab): listed by ConnectomeDB2025; inferred from the human pair; PMID 10520994, 15721238, 9331348
19. sema3b: listed by ConnectomeDB2025; inferred from the human pair; PMID 10196546
20. sema3c: listed by ConnectomeDB2025; inferred from the human pair; PMID 26053665, 26194913, 9331348, 9883722
21. sema3d (Semaphorin-3D): listed by ConnectomeDB2025; PMID 15456815, 27799363
22. sema3fb: listed by ConnectomeDB2025; inferred from the human pair; PMID 15802023, 9331348
23. sema4ab: listed by ConnectomeDB2025; inferred from the human pair; PMID 23913274
24. serpinc1: listed by ConnectomeDB2025; inferred from the human pair; PMID 15695515
25. vegfaa (Vascular endothelial growth factor A-A): listed by ConnectomeDB2025; inferred from the human pair; PMID 11986311, 15637071, 15695515, 17222790, 25519242, 9529250
26. vegfbb: listed by ConnectomeDB2025; inferred from the human pair; PMID 10409677